# FBXO22 (F-box protein 22)

Organism: Homo sapiens
Source: PhosphoSitePlus regulatory sites

Modified sites with a known effect (2):
- S160 phosphorylation: IVVTPMGsGSNRPQE | function: protein stabilization | process: carcinogenesis, inhibited | note: induces PD-L1 degradation | PMID 34795058
- S162 phosphorylation: VTPMGSGsNRPQEIE | function: protein stabilization | process: carcinogenesis, inhibited | note: induces PD-L1 degradation | PMID 34795058

Protein type: Ligase; UBIQUITIN LIGASE; Ubiquitin conjugating system; Ubiquitin ligase
UniProt: Q8NEZ5
